L-iduronate-2-sulfate 2-sulfohydrolase
KEGG reaction R07812

Equation:
G13034 + H2O <=> G13035 + Sulfate

Compounds:
  H2O (C00001, H2O)
  Sulfate (C00059, H2SO4)

Pathways:
  Glycosaminoglycan degradation (map00531)
  Metabolic pathways (map01100)

Modules:
  Heparan sulfate degradation (M00078)

Enzymes:
  iduronate-2-sulfatase (EC 3.1.6.13)

Orthologs:
  iduronate 2-sulfatase (IDS, K01136): human IDS
